MNXR178201: R148-RXN.c

Reaction: MONOMER-60 = PD03867 + aldehydo-D-ribose
Not balanced or not checked.
Compounds:
- MONOMER-60 (MNXM570847; seedM:cpd29351)
- PD03867 (MNXM588846; seedM:cpd29474)
- aldehydo-D-ribose (MNXM732918; chebi:47014), C5H10O5, charge 0, SMILES O=C[C@H](O)[C@H](O)[C@H](O)CO

The same reaction in each source database:
- ModelSEED rxn28132 (R148-RXN.c): RIBOSE + PD03867 = MONOMER-60
